Target: KLF11
Organism: Homo sapiens
Identifier: O14901
Protein name: Krueppel-like factor 11

Regulation collected from pathway and interaction resources:
1. MAPK1 (Mitogen-activated protein kinase 1) acts on KLF11 [CancerCellMap, HINT, HPRD, InnateDB, PhosphoPoint, SPIKE; PMID 12006497, 15300592, 16713569]
2. Signalling regulators without a cited paper, each activates KLF11: KAT7 [Cui2007, Wang]
3. NR1H4 (Bile acid receptor) induces transcription of KLF11 [TRRUST, DoRothEA confidence D; PMID 20060466]
4. STAT3 (Signal transducer and activator of transcription 3) induces transcription of KLF11 [DoRothEA-A, GEREDB, HTRI, HTRIdb, TRRUST, DoRothEA confidence A; PMID 18505768]
5. Binding partners, no direction known: ATXN1 [HPRD, SPIKE; PMID 16713569]; HDAC1 [HPRD, SPIKE; PMID 11438660, 16713569]

Intercellular roles and location: intracellular
NetPath pathways: Epidermal growth factor receptor (EGFR)